Enzyme: quorum-quenching N-acyl-homoserine lactonase
EC 3.1.1.81
Class: Hydrolases > Acting on ester bonds > Carboxylic-ester hydrolases
Systematic name: N-acyl-L-homoserine-lactone lactonohydrolase
Also called: acyl homoserine degrading enzyme; acyl-homoserine lactone acylase; AHL lactonase; AHL-degrading enzyme; AHL-inactivating enzyme; AHLase; AhlD; AhlK; AiiA; AiiA lactonase; AiiA-like protein; AiiB; AiiC; AttM; delactonase; lactonase-like enzyme; N-acyl homoserine lactonase; N-acyl homoserine lactone hydrolase; N-acyl-homoserine lactone lactonase; N-acyl-L-homoserine lactone hydrolase; quorum-quenching lactonase; quorum-quenching N-acyl homoserine lactone hydrolase

Reaction:
an N-acyl-L-homoserine lactone + H2O = an N-acyl-L-homoserine

Reactions in KEGG:
N-Acyl-L-homoserine lactone + H2O <=> N-Acyl-L-homoserine (R08970)

Substrates:
N-acyl-L-homoserine lactone; H2O

Products:
N-acyl-L-homoserine

Comment:
Acyl-homoserine lactones (AHLs) are produced by a number of bacterial species and are used by them to regulate the expression of virulence genes in a process known as quorum-sensing. Each bacterial cell has a basal level of AHL and, once the population density reaches a critical level, it triggers AHL-signalling which, in turn, initiates the expression of particular virulence genes [5]. Plants or animals capable of degrading AHLs would have a therapeutic advantage in avoiding bacterial infection as they could prevent AHL-signalling and the expression of virulence genes in quorum-sensing bacteria [5]. N-(3-Oxohexanoyl)-L-homoserine lactone, N-(3-oxododecanoyl)-L-homoserine lactone, N-butanoyl-L-homoserine lactone and N-(3-oxooctanoyl)-L-homoserine lactone can act as substrates [5].

Orthologs:
N-acyl homoserine lactone hydrolase (ahlD, aiiA, K13075)

History:
EC 3.1.1.81 created 2007

References:
Thomas PW et al. The quorum-quenching lactonase from Bacillus thuringiensis is a metalloprotein. Biochemistry 44:7559-69 (2005) PMID:15895999
Dong YH et al. Identification of quorum-quenching N-acyl homoserine lactonases from Bacillus species. Appl Environ Microbiol 68:1754-9 (2002) PMID:11916693
Wang LH et al. Specificity and enzyme kinetics of the quorum-quenching N-Acyl homoserine lactone lactonase (AHL-lactonase). J Biol Chem 279:13645-51 (2004) PMID:14734559
Dong YH et al. AiiA, an enzyme that inactivates the acylhomoserine lactone quorum-sensing signal and attenuates the virulence of Erwinia carotovora. Proc Natl Acad Sci U S A 97:3526-31 (2000) PMID:10716724
Dong YH et al. Quenching quorum-sensing-dependent bacterial infection by an N-acyl homoserine lactonase. Nature 411:813-7 (2001) PMID:11459062
Lee SJ et al. Genes encoding the N-acyl homoserine lactone-degrading enzyme are widespread in many subspecies of Bacillus thuringiensis. Appl Environ Microbiol 68:3919-24 (2002) PMID:12147491
Park SY et al. AhlD, an N-acylhomoserine lactonase in Arthrobacter sp., and predicted homologues in other bacteria. Microbiology 149:1541-50 (2003) PMID:12777494
Ulrich RL. Quorum quenching: enzymatic disruption of N-acylhomoserine lactone-mediated bacterial communication in Burkholderia thailandensis. Appl Environ Microbiol 70:6173-80 (2004) PMID:15466564
Kim MH et al. The molecular structure and catalytic mechanism of a quorum-quenching N-acyl-L-homoserine lactone hydrolase. Proc Natl Acad Sci U S A 102:17606-11 (2005) PMID:16314577
Liu D et al. Three-dimensional structure of the quorum-quenching N-acyl homoserine lactone hydrolase from Bacillus thuringiensis. Proc Natl Acad Sci U S A 102:11882-7 (2005) PMID:16087890
Yang F et al. Quorum quenching enzyme activity is widely conserved in the sera of mammalian species. FEBS Lett 579:3713-7 (2005) PMID:15963993
